Pathway figure: B7-H1/PD-1 signaling pathway in osteosarcoma
Paper: The Updated Status and Future Direction of Immunotherapy Targeting B7-H1/PD-1 in Osteosarcoma. Meng-ke Fan, et al. Cancer Manag Res. 2021;13:757-764. PMC7850464, F1
Automatic matches of the figure's words to Homo sapiens gene names (unchecked): STAT3, HDAC6, APC, PTEN
